N(7)-methylguanine-tRNA biosynthesis in Burkholderia lata (strain ATCC 17760 / DSM 23089 / LMG 22485 / NCIMB 9086 / R18194 / 383)

Class: tRNA modification

Member: tRNA (guanine-N(7)-)-methyltransferase, gene trmB (Bcep18194_A4022), UniProt Q39IU7, EC 2.1.1.33
  guanosine(46) in tRNA + S-adenosyl-L-methionine = N(7)-methylguanosine(46) in tRNA + S-adenosyl-L-homocysteine [RHEA:42708]
  Evidence for the pathway: by sequence model
